Relations of Homo sapiens NR1I2 in PhosphoSitePlus, through Pathway Commons

NR1I2 has its phosphorylation controlled by CAMK2A [PMID 22829544, 25074870]; CDK2 [PMID 18784074, 19617467, 22829544, 23264496, 24184507, 26119819 and 5 more]; PRKCA [PMID 19617467, 22829544, 26534988]; VRK1 [PMID 18784074, 19617467, 22829544, 23264496, 26119819, 28911860 and 2 more].